glutathione-glutaredoxin redox reactions
GO-CAM causal activity model. Organism: Saccharomyces cerevisiae S288C.

Activities:
1. glutathione peroxidase activity, enabled by GPX1 [automatically integrated combinatorial: GO_REF:0000123]
   hydrogen peroxide + glutathionate(1-) => water + glutathione disulfide(2-) [GO_REF:0000123]
   occurs in: cytosol [GO_REF:0000123]
   part of: glutathione metabolic process [GO_REF:0000123]
   provides input for step 3 (GLR1 glutathione-disulfide reductase (NADPH) activity) [automatically integrated combinatorial: GO_REF:0000123]
2. glutathione peroxidase activity, enabled by HYR1 [automatically integrated combinatorial: GO_REF:0000123]
   glutathionate(1-) + hydrogen peroxide => water + glutathione disulfide(2-) [GO_REF:0000123]
   occurs in: cytosol [GO_REF:0000123]
   part of: glutathione metabolic process [GO_REF:0000123]
   provides input for step 3 (GLR1 glutathione-disulfide reductase (NADPH) activity) [automatically integrated combinatorial: GO_REF:0000123]
3. glutathione-disulfide reductase (NADPH) activity, enabled by GLR1 [automatically integrated combinatorial: GO_REF:0000123]
   hydron + NADPH(4-) + glutathione disulfide(2-) => glutathionate(1-) + NADP(3-) [GO_REF:0000123]
   occurs in: cytosol [GO_REF:0000123]
   part of: glutathione metabolic process [GO_REF:0000123]
   provides input for step 1 (GPX1 glutathione peroxidase activity) [automatically integrated combinatorial: GO_REF:0000123]; step 6 (GTT1 glutathione transferase activity) [automatically integrated combinatorial: GO_REF:0000123]; step 2 (HYR1 glutathione peroxidase activity) [automatically integrated combinatorial: GO_REF:0000123]; step 5 (GPX2 glutathione peroxidase activity) [automatically integrated combinatorial: GO_REF:0000123]; step 4 (GTT2 glutathione transferase activity) [automatically integrated combinatorial: GO_REF:0000123]
4. glutathione transferase activity, enabled by GTT2 [automatically integrated combinatorial: GO_REF:0000123]
   glutathionate(1-) + organohalogen compound => S-substituted glutathione + hydrogen halide [GO_REF:0000123]
   occurs in: cytosol [GO_REF:0000123]
   part of: glutathione metabolic process [GO_REF:0000123]
5. glutathione peroxidase activity, enabled by GPX2 [automatically integrated combinatorial: GO_REF:0000123]
   glutathionate(1-) + hydrogen peroxide => water + glutathione disulfide(2-) [GO_REF:0000123]
   occurs in: cytosol [GO_REF:0000123]
   part of: glutathione metabolic process [GO_REF:0000123]
   provides input for step 3 (GLR1 glutathione-disulfide reductase (NADPH) activity) [automatically integrated combinatorial: GO_REF:0000123]
6. glutathione transferase activity, enabled by GTT1 [automatically integrated combinatorial: GO_REF:0000123]
   organohalogen compound + glutathionate(1-) => S-substituted glutathione + hydrogen halide [GO_REF:0000123]
   occurs in: cytosol [GO_REF:0000123]
   part of: glutathione metabolic process [GO_REF:0000123]

Gene products: GLR1, GPX1, GPX2, GTT1, GTT2, HYR1